Caption: HEV aggravates kidney injury via systemic complications. HEV can aggravate renal injury through systemic pathways, including HRS, BCN, hematologic complications such as G6PD deficiency–related hemolysis or TTP, and MGRS. Created in BioRender. shen, J. (2026) https://BioRender.com/61l7u2i.Abbreviations: HEV, hepatitis E virus; HRS, hepatorenal syndrome; BCN, bile cast nephropathy; G6PD, glucose-6-phosphate dehydrogenase; TTP, thrombotic thrombocytopenic purpura; MGRS, monoclonal gammopathy of renal significance
Paper: Hepatitis E virus and renal injury: A review of pathogenesis, pathology, and clinical management. Jie Shen, et al. Infect Med (Beijing). 2026 Jun;5(2). PMC13195774, F3
Pathway figure: HEV aggravates kidney injury via systemic complications
